Caption: PPARs are mediators of lipid signaling in inflammation and cancer. Lipid mediators originate from and participate in the control of physiological and pathophysiological situations. Many lipid-modifying enzymes are involved in the production of PPAR ligands. The cyclooxygenases (COX), lipoxygenases (LO), epoxygenases/cytochrome (CYP)/P450s enzymes, and the lipases use either fatty acids, triglycerides, or phospholipids as substrates to generate PPAR ligands, which are guided to their receptors by the cytoplasmic fatty acid binding proteins (FABPs). PPARs translate these lipid signals into responses, which maintain energy homeostasis, regulate inflammation and modify tumor growth. Among the pathways involved in inflammation and cancer, PPARs interact with COX2, NF-κB, MAPKs, and PTEN. PPARα and γ inhibit COX2 expression, thereby reducing the production of their own ligands. Conversely, PPARβ/δ is thought to activate COX2 expression, generating a positive feedback loop by increasing the production of PPAR ligands. PPARs reduce inflammation by inhibiting NF-κB, a major pathway that links chronic inflammation to cancer promotion. Several modes of interactions between PPARs and MAPKs have been reported, but the relevance and consequences of such crosstalks are unclear. Finally, PPARβ/δ and γ decrease and increase the expression of the tumor suppressor PTEN (phosphatase and tensin homologue deleted from chromosome 10), respectively. PPARγ activation of PTEN is thought to potentiate its tumor suppressor function, whereas PPARβ/δ would have the opposite effect.
Paper: PPARs Mediate Lipid Signaling in Inflammation and Cancer. Liliane Michalik, et al. PPAR Res. 2008;2008:134059. PMC2606065, F1
Pathway figure: PPARs are mediators of lipid signaling in inflammation and cancer
